CcpA regulon
Anoxybacillus flavithermus WK1, RegPrecise 3

Biological process: Carbon catabolism
Effector: HPr, phosphocarrier protein
Regulator family: LacI
Regulator locus tag: Aflv_0458
Regulog: CcpA - Bacillales
Regulator type: Transcription factor
Size: 50 genes in 25 operons
Method: comparative genomics reconstruction; positions are relative to the first gene's start codon

Regulated operons:
- mtlR-mtlF-mtlD. Site: TTGAAAGCGGATGAAT at -65 (score 4.4). Genes: mtlR (Aflv_1564): Mannitol operon activator, BglG family; mtlF (Aflv_1563): PTS mannitol-specific enzyme IIA component; mtlD (Aflv_1562): Mannitol-1-phosphate 5-dehydrogenase (EC 1.1.1.17).
- mtlA. Site: CTGTAAGCGCTTTAAT at -58 (score 4.5). Genes: mtlA (Aflv_1566): PTS family mannitol-permease II, BC component.
- acuA-acuB-acuC. Site: ATGAAAACGATTTAAT at -70 (score 4.7). Genes: acuA (Aflv_0461): Acetyltransferase AcuA, acetyl-CoA synthetase inhibitor; acuB (Aflv_0460): Component of the acetoin degradation regulation pathway; acuC (Aflv_0459): Acetoin dehydrogenase.
- yqgQ-glcK. Site: TTGAAAACGCTTATAC at -23 (score 4.5). Genes: yqgQ (Aflv_0894): Hypothetical Cytosolic Protein; glcK (Aflv_0895): Glucokinase (EC 2.7.1.2).
- msmX. Site: ATGAAATCGATTACAT at -30 (score 4.4). Genes: msmX (Aflv_2303): Maltose/maltodextrin transport ATP-binding protein (EC 3.6.3.19).
- ywcJ. Site: TCGTAAACGTTTACAA at -131 (score 4.5). Genes: ywcJ (Aflv_1436): Formate/nitrite family of transporters.
- sigL. Site: ATGTAAGCGTTTTTAA at 211 (score 4.9). Genes: sigL (Aflv_2521): DNA-directed RNA polymerase sigma subunit SigL.
- mrp. Site: GTGAAACCGAATACAT at -34 (score 4). Genes: mrp (Aflv_0142): Scaffold protein for [4Fe-4S] cluster assembly ApbC, MRP-like.
- dat. Site: ATGTAAGCGGATACAT at -170 (score 4.8). Genes: dat (Aflv_0590): Branched-chain amino acid aminotransferase (EC 2.6.1.42).
- Aflv_0965-Aflv_0966-BH2954. Site: AAGAAAGCGTTTTAAC at -39 (score 4.3). Genes: Aflv_0965: Methylmalonyl-CoA mutase, small subunit (EC 5.4.99.2); Aflv_0966: Methylmalonyl-CoA mutase (EC 5.4.99.2); BH2954 (Aflv_0967): Protein kinase, ArgK family.
- lutR. Site: ATGTAAGCGCAACCAT at -87 (score 4.6). Genes: lutR (Aflv_2010): Lactate-responsive regulator, GntR family.
- lutA-lutB-lutC. Site: AAGAAAACGTTTTCTT at -30 (score 4.7). Genes: lutA (Aflv_2009): Predicted L-lactate dehydrogenase, Fe-S oxidoreductase subunit; lutB (Aflv_2008): Predicted L-lactate dehydrogenase, Iron-sulfur cluster-binding subunit; lutC (Aflv_2007): Predicted L-lactate dehydrogenase, hypothetical protein subunit.
- lctP. Site: TGGAAAGCGTATACAT at -76 (score 4.6). Genes: lctP (Aflv_0347): L-lactate permease.
- acsA. Site: ATGAAAGAGTTTTCAA at 237 (score 4.9). Genes: acsA (Aflv_0462): Acetyl-coenzyme A synthetase (EC 6.2.1.1).
- ackA. Site: AAGAAAACGTTTTCGT at -133 (score 4.4). Genes: ackA (Aflv_0480): Acetate kinase (EC 2.7.2.1).
- glcD-glcF. Site: ATGTAAACGTTTTATT at -94 (score 4.7). Genes: glcD (Aflv_2029): Glycolate dehydrogenase (EC 1.1.99.14), subunit GlcD; glcF (Aflv_2030): Predicted glycolate dehydrogenase, 2-subunit type (EC 1.1.99.14), iron-sulfur subunit GlcF.
- lcfA. Site: GTGAAAACGCATACAA at 405 (score 4.8). Genes: lcfA (Aflv_0564): Long-chain-fatty-acid--CoA ligase (EC 6.2.1.3).
- fruR-fruK-fruA. Site: ATGTAAGCGATTTAAA at -24 (score 4.6). Genes: fruR (Aflv_1478): Transcriptional regulator of fructose utilization, DeoR family; fruK (Aflv_1477): Tagatose-6-phosphate kinase (EC 2.7.1.144) / 1-phosphofructokinase (EC 2.7.1.56); fruA (Aflv_1476): PTS system fructose-specific enzyme II, ABC subunits (EC 2.7.1.69).
- rbsR-rbsK-rbsD-rbsA-rbsC-rbsB. Site: ATGTAACCGGTTACAG at -34 (score 4.5). Genes: rbsR (Aflv_2673): Ribose operon repressor, LacI family; rbsK (Aflv_2672): Ribokinase (EC 2.7.1.15); rbsD (Aflv_2671): Ribose ABC transport system, high affinity permease RbsD (TC 3.A.1.2.1); rbsA (Aflv_2670): Ribose ABC transport system, ATP-binding protein RbsA (TC 3.A.1.2.1); rbsC (Aflv_2669): Ribose ABC transport system, permease protein RbsC (TC 3.A.1.2.1); rbsB (Aflv_2668): Ribose ABC transport system, periplasmic ribose-binding protein RbsB (TC 3.A.1.2.1).
- mmgA-mmgB-mmgC. Site: TTGAAAGGGCTTTCTT at -16 (score 4.7). Genes: mmgA (Aflv_2739): 3-ketoacyl-CoA thiolase [isoleucine degradation] (EC 2.3.1.16); mmgB (Aflv_2738): 3-hydroxybutyryl-CoA dehydrogenase (EC 1.1.1.157); mmgC (Aflv_2737): Acyl-CoA dehydrogenase, short-chain specific (EC 1.3.99.2).
- mmgD. Site: ATGTAAGCATTTTCTT at -107 (score 4.6). Genes: mmgD (Aflv_0504): Citrate synthase (si) (EC 2.3.3.1).
- ndk. Site: ATTAAATCGTTTTCAT at -104 (score 4.3). Genes: ndk (Aflv_1096): Nucleoside diphosphate kinase (EC 2.7.4.6).
- sacP-sacK-sacA. Site: ATGAAAGCGGATAAAA at -147 (score 4.7). Genes: sacP (Aflv_2785): PTS sucrose-specific enzyme IIBC component; sacK (Aflv_2784): Fructokinase (EC 2.7.1.4); sacA (Aflv_2783): Sucrose-6-phosphate hydrolase (EC 3.2.1.26).
- citZ-icd-mdh. Site: ATGTAAGCATTTTCTT at -107 (score 4.6). Genes: citZ (Aflv_0504): Citrate synthase (si) (EC 2.3.3.1); icd (Aflv_0505): Isocitrate dehydrogenase [NADP] (EC 1.1.1.42); mdh (Aflv_0506): Malate dehydrogenase (EC 1.1.1.37).
- drm-punA-pdp. Site: ATGAAAACGTTTTATA at -114 (score 4.9). Genes: drm (Aflv_0998): Phosphopentomutase (EC 5.4.2.7); punA (Aflv_0999): Purine nucleoside phosphorylase (EC 2.4.2.1); pdp (Aflv_1000): Pyrimidine-nucleoside phosphorylase (EC 2.4.2.2).
